Pathway: S-adenosylmethioninamine biosynthesis
Organism: Geobacillus thermodenitrificans (strain NG80-2)

Class: Amine and polyamine biosynthesis

Sub-pathway: S-adenosylmethioninamine from S-adenosyl-L-methionine
Step 1 of 1: S-adenosylmethionine decarboxylase proenzyme, gene speD (GTNG_1253), UniProt A4IMR9, EC 4.1.1.50
  S-adenosyl-L-methionine + H(+) = S-adenosyl 3-(methylsulfanyl)propylamine + CO2 [RHEA:15981]
  Cofactors: pyruvate
  Evidence for the pathway: by sequence model
